# mmu-miR-223-5p

Organism: Mus musculus
Source: miRTarBase
Content: experimentally tested microRNA to target interactions; genes are those of the organism named

Repressed targets with strong evidence (1):
- Ctsb (cathepsin B): Luciferase reporter assay, Western blotting, qRT-PCR, in vitro cullelar assays, Immunofluorescence (site AACACUGGUUUCAGAUACACAG); PMID 38909243
